SynGO synapse annotation of Fabp5
Organism: Mus musculus
Type: Gene Ontology causal activity model
Rationale: The inherent lipophilicity of endocannabinoids (eCBs) limits their transport across aqueous compartments, including the cytosol and synaptic cleft. Fatty acid-binding proteins (FABPs) are chaperones that facilitate the intracellular trafficking of eCBs to their respective catabolic enzymes and nuclear receptors (see also PMID:19307565). Figure 1, 2: pharmacological inhibition of FABP5 abolishes both phasic and tonic endocannabinoid-mediated control of excitatory synaptic transmission in the dorsal raphe nucleus. Figure 4: genetic deletion of FABP5 also abolishes phasic and tonic Arachidonoylglycerol (2-AG) signaling.. Experimental description: results: "Phasic 2-AG signaling was assessed by the magnitude of the DSE obtained in the DRn of wild-type and FABP5 KO mice. We found that genetic deletion of FABP5 abolished the DSE (Fig. 4A, n = 8)" The generation of knockout mice is not described. "We also thank Gökhan S. Hotamisligil for providing the FABP5 KO mice."
Gene products: Fabp5

Annotated activities:
1. activity of Fabp5 [PMID 29531087]
   part of: retrograde trans-synaptic signaling by endocannabinoid (occurs in glutamatergic synapse (part of brainstem)) [PMID 29531087]